Ortholog: argininosuccinate synthase
KEGG ortholog K01940
Symbol: argG, ASS1
EC: 6.3.4.5

[Reactions catalysed]
- ATP + L-Citrulline + L-Aspartate <=> AMP + Diphosphate + N-(L-Arginino)succinate (R01954)

[Pathways]
- Arginine biosynthesis (map00220)
- Alanine, aspartate and glutamate metabolism (map00250)
- Metabolic pathways (map01100)
- Biosynthesis of secondary metabolites (map01110)
- Biosynthesis of amino acids (map01230)
- Fluid shear stress and atherosclerosis (map05418)

[Modules]
- Urea cycle (M00029)
- Arginine biosynthesis, ornithine => arginine (M00844)
- Arginine biosynthesis, glutamate => acetylcitrulline => arginine (M00845)
- Ornithine-ammonia cycle (M00978)

[Diseases]
- Citrullinemia (H00185)
- Primary hyperammonemia (Urea cycle disorders) (H01398)

[Functional classification]
- KEGG Orthology (KO) > Brite Hierarchies > Protein families: signaling and cellular processes > Exosome
- Enzymes > 6. Ligases > 6.3  Forming carbon-nitrogen bonds > 6.3.4  Other carbon-nitrogen ligases > 6.3.4.5  argininosuccinate synthase
- Exosome > Exosomal proteins > Exosomal proteins of other body fluids (saliva and urine)

[Genes in model organisms]
- Homo sapiens (human): ASS1
- Mus musculus (house mouse): Ass1
- Drosophila melanogaster (fruit fly): Ass
- Saccharomyces cerevisiae (budding yeast): ARG1
- Arabidopsis thaliana (thale cress): AT4G24830
- Escherichia coli K-12 MG1655: argG
- Bacillus subtilis subsp. subtilis 168: argG
- Rattus norvegicus (rat): Ass1
- Danio rerio (zebrafish): ass1
- Schizosaccharomyces pombe (fission yeast): arg12
- Oryza sativa japonica (Japanese rice): 4351847
- Mycobacterium tuberculosis H37Rv: argG
- Pseudomonas aeruginosa PAO1: argG
- Synechocystis sp. PCC 6803: argG

[Cross-references]
- COG: COG0137
- GO: 0004055

[References]
- Bock HG et al. Sequence for human argininosuccinate synthetase cDNA. Nucleic Acids Res 11:6505-12 (1983) PMID:6194510
